FGFR3c ligand binding and activation
Signed pathway graph from Reactome. Organism: Homo sapiens.

ATP activates or gives rise to (+) ADP; Activated FGFR3c homodimer bound to FGF
Activated FGFR complexed with phosphorylated FRS2, GRB2  and CBL inhibits (-) FGFR3c homodimer bound to FGF
FGFR3c homodimer activates or gives rise to (+) FGFR3c homodimer bound to FGF
Heparan Sulphate activates or gives rise to (+) FGFR3c homodimer bound to FGF
SDC2 activates or gives rise to (+) FGFR3c homodimer bound to FGF
FGFR3c homodimer bound to FGF activates or gives rise to (+) ADP; Activated FGFR3c homodimer bound to FGF

Genes (3): CBL, GRB2, SDC2